Pathway figure: The molecular interactions and signaling pathways involved in the association between TSC and renal cysts and polycystic kidney disease development (by Figdraw)
Paper: The role and mechanism of TSC in kidney diseases: a literature review. Qiulin Luo, et al. BMC Nephrol. 2025;26(NA). PMC12210502, F6
Candidate Homo sapiens genes, from OCR of the figure and alias matching: BAD, TSC1, PKD1, FNIP1

Caption: Schematic illustration of the molecular interactions and signaling pathways involved in the association between TSC and renal cysts and polycystic kidney disease development (by Figdraw). TSC1pt-KO mice exhibited proliferation and hypertrophy of renal proximal tubule cells with cystic degeneration. In vivo, metformin treatment resulted in increased AMPK phosphorylation; activation of pro-apoptotic factors BAD and cleaved caspase−3; and concomitant blockade of the pro-survival factor Akt. This inhibited the aberrant renal proliferation induced by TSC1 deletion, which was reversed by the AMPK inhibitor dosomorphine. In mouse RTE cells, knockdown of Fnip1 resulted in decreased AMPK activity and increased mTORC1 pathway activity. Notably, when Fnip1 and TSC1 were co-deleted, the mTORC1 signaling pathway was massively activated, leading to a significant acceleration in the development of PKD compared to deletion of Fnip1 or TSC1 alone. When PKD1 was knocked down in renal mesangial cells, the kidney was more likely to progress toward cystic degeneration.In addition, mutations in TSC1 and PKD1 in glomerular mesangial cells may exacerbate the development of renal cystic degeneration by inducing the secretion of growth-promoting factors, which promotes the proliferation of renal tubular cells. It is noteworthy that TSC1/Foxil-dKO and CAII/TSC1-dKO mice have a lower cystic load than TSC1-KO mice. TSC1pt-KO: Renal proximal tubule TSC1-specific knockout; AMPK: AMP-activated Protein Kinase; BAD: Bcl−2 Associated Agonist of Cell Death; Akt: Protein kinase B; TSC1: Tuberous sclerosis complex 1; RTE: Proximal renal tubular epithelial; Fnip1: Folliculin Interacting Protein 1; mTORC1: Mechanistic target of rapamycin complex 1; PKD: polycystic kidney disease; PKD1: Polycystic Kidney Disease 1; Foxil: Forkhead transcription factor 1; TSC1/Foxil-dKO: TSC1/Foxil double knockout; CAII: Carbonic anhydrase 2; CAII/TSC1-dKO: CAII/TSC1 double knockout; TSC1-KO: TSC1-knockout
